Reaction: Periplasmic lipopolysaccharide group O:43 with a short O antigen polysaccharide (MNXM1092133) + undecaprenyl diphosphate (MNXM1364680) = Periplasmic O antigen group O:43 polysaccharide with a short chain length (15 repeat units) (MNXM1092341) + Core oligosaccharide lipid A (MNXM47647)
Not balanced or not checked.
Compounds:
- Periplasmic lipopolysaccharide group O:43 with a short O antigen polysaccharide (MNXM1092133; biggM:LPS43_ST)
- undecaprenyl diphosphate (MNXM1364680; chebi:53042), C55H92O7P2, charge 0, SMILES CC(C)=CCCC(C)=CCCC(C)=CCCC(C)=CCCC(C)=CCCC(C)=CCCC(C)=CCCC(C)=CCCC(C)=CCCC(C)=CCCC(C)=CCOP(=O)(O)OP(=O)(O)O
- Periplasmic O antigen group O:43 polysaccharide with a short chain length (15 repeat units) (MNXM1092341; biggM:OA43_ST)
- Core oligosaccharide lipid A (MNXM47647; biggM:colipa), C176H307N2O100P4, charge -7, SMILES CCCCCCCCCCCCCC(=O)OC(CCCCCCCCCCC)CC(=O)OC1C(NC(=O)CC(CCCCCCCCCCC)OC(=O)CCCCCCCCCCC)C(OCC2OC(OP(=O)([O-])O)C(NC(=O)CC(O)CCCCCCCCCCC)C(OC(=O)CC(O)CCCCCCCCCCC)C2O)OC(COC2(C(=O)[O-])CC(OC3(C(=O)[O-])CC(OC4(C(=O)[O-])CC(O)C(O)C(C(O)CO)O4)C(OC4OC(C)C(O)C(O)C4O)C(C(O)CO)O3)C(OC3OC(C(O)CO)C(OP(=O)([O-])O)C(OC4OC(C(O)COC5OC(C(O)CO)C(O)C(O)C5O)C(OP(=O)([O-])O)C(OC5OC(COC6OC(CO)C(O)C(O)C6O)C(O)C(OC6OC(CO)C(O)C(O)C6OC6OC(COC7OC(C(O)CO)C(O)C(O)C7O)C(O)C(O)C6O)C5O)C4O)C3O)C(C(O)CO)O2)C1OP(=O)([O-])O

The same reaction in each source database:
- BiGG: H+ + Undecaprenyl diphosphate + Periplasmic lipopolysaccharide group O:43 with a short O antigen polysaccharide = Core oligosaccharide lipid A + Periplasmic O antigen group O:43 polysaccharide with a short chain length (15 repeat units)

Names: Short O-antigen polysaccharide consisting of 15 repeat units group O:43 to lipopolysaccharide ligase

Source identifiers: BiGG OA43LST
MetaNetX MNXR159955
